Reaction: 1,2-Diacyl-sn-glycerol(14:0/16:1(9Z)) (MNXM1091499) + (9Z)-hexadecenoyl-CoA (MNXM1364251) = Triacylglycerol (14:0/16:1(9Z)/16:1(9Z)) (MNXM1094160) + CoA (MNXM727276)
Not balanced or not checked.

The same reaction in each source database:
- BiGG: Coenzyme A + Triacylglycerol (14:0/16:1(9Z)/16:1(9Z)) = Hexadecenoyl-CoA (n-C16:1CoA) + 1,2-Diacyl-sn-glycerol(14:0/16:1(9Z))

Names: Acyl-CoA: diacylglycerol acyltransferase (14:0/16:1(9Z)/16:1(9Z))

Source identifiers: BiGG ACOADAGAT_MYRS_HDE_HDE_c
MetaNetX MNXR154304
